Androgen metabolism in human prostate
Intracrinology-Revisited and Prostate Cancer. Trevor M. Penning, et al. J Steroid Biochem Mol Biol. ;196:105499-105499. PMC6954292, F1

Androgen metabolism in human prostate. The canonical pathway is shown in red; the alternative pathway is shown in blue; the backdoor pathway is shown in pink; and the pathway from 5-androstenediol is shown in black. Enzymes are identified by their gene names which are italicized.

Candidate Homo sapiens genes, from OCR of the figure and alias matching: HSD3B1, AKR1C2, CYP17A1, AKR1C3, HSD17B2, HSD17B6
